Organism: Bordetella bronchiseptica (strain ATCC BAA-588 / NCTC 13252 / RB50) (Alcaligenes bronchisepticus)

Member: 2-dehydro-3-deoxyphosphooctonate aldolase, gene kdsA (BB3705), UniProt Q7WD73, EC 2.5.1.55
  D-arabinose 5-phosphate + phosphoenolpyruvate + H2O = 3-deoxy-alpha-D-manno-2-octulosonate-8-phosphate + phosphate [RHEA:14053]
  Location: Cytoplasm
  Evidence for the pathway: by sequence model
Member: 3-deoxy-manno-octulosonate cytidylyltransferase, gene kdsB (BB2006), UniProt Q7WKU7, EC 2.7.7.38
  3-deoxy-alpha-D-manno-oct-2-ulosonate + CTP = CMP-3-deoxy-beta-D-manno-octulosonate + diphosphate [RHEA:23448]
  Location: Cytoplasm
  Function: Activates KDO (a required 8-carbon sugar) for incorporation into bacterial lipopolysaccharide in Gram-negative bacteria.
  Evidence for the pathway: by sequence model

Pathway: lipopolysaccharide biosynthesis (bacterial outer membrane biogenesis) in Bordetella bronchiseptica (strain ATCC BAA-588 / NCTC 13252 / RB50) (Alcaligenes bronchisepticus).
